A lipid-related gene of Danio rerio (LIPID MAPS Proteome Database).

Cofactor: Note=Biotin. ;
Similarity: Contains ATP-grasp domain.
Similarity: Contains biotin carboxylation domain.
Similarity: Contains biotinyl-binding domain.
GO function: ATP binding (IEA); biotin carboxylase activity (IEA); metal ion binding (IEA)
Domains: ATP-grasp fold; ATP-grasp fold, subdomain 1; ATP-grasp fold, subdomain 2; Biotin carboxylase, C-terminal; Biotin carboxylation domain; Biotin-binding site; Biotin/lipoyl attachment; Carbamoyl-phosphate synthase, large subunit, N-terminal; Carbamoyl-phosphate synthetase large subunit-like, ATP-binding domain; Pre-ATP-grasp domain; Rudiment single hybrid motif; Single hybrid motif

This is pcca, propionyl CoA carboxylase, alpha polypeptide (Danio rerio).